Gene cluster of albofungin from BCC 24770 and (B) proposed albofungin biosynthesis pathway
Discovery, Bioactivity Evaluation, Biosynthetic Gene Cluster Identification, and Heterologous Expression of Novel Albofungin Derivatives. Weiyi She, et al. Front Microbiol. 2021;12:635268. PMC7902042, F5

(A) Gene cluster of albofungin from BCC 24770 and (B) proposed albofungin biosynthesis pathway.
